Drug group: Lisinopril
KEGG drug group DG00336

## Class
Cardiovascular agent
DG01925  Renin-angiotensin system inhibitor
DG01501  Angiotensin-converting enzyme inhibitor
DG03231  Antihypertensive
DG01501  Angiotensin-converting enzyme inhibitor

## Members
D08131  Lisinopril (INN)
D00362  Lisinopril (USP); Lisinopril hydrate (JP18)  <JP/US>

## Comment
ATC code: C09AA03
